fatty acid α-oxidation I (plants)

Organisms with evidence: Arabidopsis thaliana col, Cucumis sativus, Nicotiana tabacum, Pisum sativum, Solanum tuberosum
Source: MetaCyc

Reactions in order:
1. a (2R)-2-hydroperoxy fatty acid + H+ => a fatty aldehyde + CO2 + H2O (RXN-4122; spontaneous)
   follows step 3
2. a fatty aldehyde + NAD+ + H2O => a fatty acid + NADH + 2 H+ (EC 1.2.1.3; RXN-4142)
   enzyme: fatty aldehyde dehydrogenase, gene not recorded
   enzyme: fatty aldehyde dehydrogenase [Homo sapiens], encoded by ALDH3A2 (P51648); located in peroxisomal membrane, endoplasmic reticulum
3. a fatty acid + oxygen => a (2R)-2-hydroperoxy fatty acid (EC 1.13.11.92; RXN-4121)
   enzyme: fatty acid α-dioxygenase [Pisum sativum], encoded by DOX1 (Q5GQ66)
   enzyme: fatty acid α-dioxygenase [Arabidopsis thaliana], encoded by DOX1 (At3g01420); inhibited by hydrogen cyanide (noncompetitive)
4. a (2R)-2-hydroperoxy fatty acid + a reduced unknown electron carrier => a (2R)-2-hydroxy fatty acid + H2O + an oxidized unknown electron carrier (RXN-4141)
   no enzyme is linked to this step in the database

Genes (2): ALDH3A2, DOX1

Identifier: PWY-2501
Synonyms: fatty acid α-oxidation I (plants); fatty acid α-oxidation
Pathway class: Fatty Acid Degradation
Expected taxonomic range: Embryophyta
References: PMID 12060227, 12432929, 14522973, 10455113, 10938370

Summary:
Although β-oxidation is the major route for fatty acid degradation, fatty acids can also be subject to α- and ω-oxidation. In α-oxidation, a fatty acid is oxidized at the α-position (C-2) to give rise to a 2-hydroperoxy fatty acid. 2-hydroperoxy fatty acids are chemically unstable and are quickly converted to chain-shortened (by one carbon) fatty aldehydes through decarboxylation, or to 2-hydroxy fatty acids. The chain-shortened fatty aldehydes are further oxidized to free fatty acids which can enter the next round of α-oxidation.

The conversion of the intermediate 2(R)-hydroperoxy fatty acids to 2(R)-hydroxy fatty acids may be spontaneous or catalyzed by a peroxidase [PMID 12432929]. The 70 kDa subunit of pea α-dioxygenase was shown possess such a peroxidase activity [PMID 10938370]. Similarly, the conversion of the chain-shortened aldehydes to corresponding fatty acids may be spontaneous or catalyzed by a NAD+ oxidoreductase. The 50 kDa subunit of pea α-dioxygenase was shown to have an aldehyde dehydrogenase activity with NAD+. Both polysaturated and unsaturated fatty acids are effective substrates in the pathway. Among the tested ones are laurate, palmitate, stearate, oleate, linoleate, linolenate, and arachidonate.

In animal and human, α-oxidation is important to degrade β-methyl branched fatty acids which cannot be degraded through β-oxidation. The physiological role of fatty acid α-oxidation in plants is not clear. It is expected to be involved in chlorophyll/phytol degradation. It has also been suggested that the pathway may be related to seed germination (in the case of pea where α-dioxygenase is induced only during seed germination [PMID 10938370]) and plant response to wounding and plant-pathogen interactions (in the case of tobacco and Arabidopsis where α-dioxygenase is induced upon pathogen attack [PMID 14522973][PMID 12060227]).
